protoporphyrinogen oxidase (Protoporphyrinogen oxidase, hemG, UniProt P0ACB4)

Organism: Escherichia coli K-12
Cofactors: Flavin Mononucleotide
EC: 1.3.5.3
Copies in the complex: 4

Function:
Involved in FMN binding. Catalyzes the 6-electron oxidation of protoporphyrinogen-IX to form protoporphyrin-IX. Does not use oxygen directly. Is coupled to the respiratory chain.

Reactions catalysed:
Protoporphyrinogen IX + 3 Oxygen => Protoporphyrin IX + 3 Hydrogen peroxide
Protoporphyrinogen IX + menaquinone-8 => Protoporphyrin IX + Menaquinol 6